Regulon: SgaR2 regulon
Species: Gardnerella vaginalis 409-05
Database: RegPrecise 3
Biological process: Ascorbate utilization
Effector: Ascorbate-6-phosphate
Regulator family: LacI
Regulator locus tag: HMPREF0424_1270
Regulog: SgaR2 - Bifidobacteriaceae
Regulator type: Transcription factor
Regulation mode: repressor
Size: 7 genes in 2 operons
Method: comparative genomics reconstruction; positions are relative to the first gene's start codon

Regulated operons:
Operon hpr-sgaR2
  Site: AAGTGAAAACGTTTTCTGTA at -153 (score 6.1)
  hpr (HMPREF0424_1269): Phosphotransferase system, phosphocarrier protein HPr
  sgaR2 (HMPREF0424_1270): Predicted transcriptional regulator of ascorbate utilization, LacI family
Operon ptsI-sgaA2-sgaB2-HMPREF0424_1265-sgaT2
  Site: TACAGAAAACGTTTTCACTT at -140 (score 6.1)
  ptsI (HMPREF0424_1268): Phosphoenolpyruvate-protein phosphotransferase of PTS system (EC 2.7.3.9)
  sgaA2 (HMPREF0424_1267): Ascorbate-specific PTS system, EIIA component (EC 2.7.1.69)
  sgaB2 (HMPREF0424_1266): Ascorbate-specific PTS system, EIIB component (EC 2.7.1.69)
  HMPREF0424_1265: putative lipoprotein
  sgaT2 (HMPREF0424_1264): Ascorbate-specific PTS, EIIC component
